Reaction: 3-hydroxybenzaldehyde:NADP+ oxidoreductase
KEGG reaction R07666

[Equation]
3-Hydroxybenzaldehyde + NADP+ + H2O <=> 3-Hydroxybenzoate + NADPH + H+

[Compounds]
* H2O (C00001, H2O)
* NADPH (C00005, C21H30N7O17P3)
* NADP+ (C00006, C21H29N7O17P3)
* H+ (C00080, H)
* 3-Hydroxybenzoate (C00587, C7H6O3)
* 3-Hydroxybenzaldehyde (C03067, C7H6O2)

[Substrate-product pairs]
* NADPH / NADP+ (RC00001)
* 3-Hydroxybenzoate / 3-Hydroxybenzaldehyde (RC00075)

[Pathways]
* Toluene degradation (map00623)
* Microbial metabolism in diverse environments (map01120)
* Degradation of aromatic compounds (map01220)

[Enzymes]
* benzaldehyde dehydrogenase (NADP+) (EC 1.2.1.7)
